MNXR201985: reaction in the MetaNetX namespace

Reaction: diphosphate + variecolorin G = dimethylallyl diphosphate + neoechinulin A
Mass and charge balanced.
Compounds:
- diphosphate (MNXM11; chebi:33019), HO7P2, charge -3, SMILES [H]OP(=O)([O-])OP(=O)([O-])[O-]
- variecolorin G (MNXM1378042; chebi:193009), C24H29N3O2, charge 0, SMILES C=CC(C)(C)C1=C(/C=C2/NC(=O)[C@H](C)NC2=O)C2=C(N1)C(CC=C(C)C)=CC=C2
- dimethylallyl diphosphate (MNXM132; chebi:57623), C5H9O7P2, charge -3, SMILES CC(C)=CCOP(=O)([O-])OP(=O)([O-])[O-]
- neoechinulin A (MNXM1378037; chebi:193004), C19H21N3O2, charge 0, SMILES C=CC(C)(C)C1=C(/C=C2/NC(=O)[C@H](C)NC2=O)C2=C(C=CC=C2)N1

The same reaction in each source database:
- Rhea 73791: neoechinulin A + dimethylallyl diphosphate = variecolorin G + diphosphate
